Xylan degradation in Paenibacillus sp

Class: Glycan degradation

Member: Alpha-L-arabinofuranosidase/endo-1,4-beta-xylanase, gene abfA, UniProt P0DY88, EC 3.2.1.55, 3.2.1.8
  Hydrolysis of terminal non-reducing alpha-L-arabinofuranoside residues in alpha-L-arabinosides. PMID:27398094
  Endohydrolysis of (1->4)-beta-D-xylosidic linkages in xylans. PMID:27398094
  Function: Glycosidase that can release reducing sugars from a variety of polysaccharides, including xylans from birch and beechwood, and branched and linear sugar beet arabinans (PubMed:27398094). In vitro, preferentially releases para-nitrophenyl from pNP-alpha-L-arabinofuranoside (pNP-Araf) and to some extent from pNP-beta-D-galactofuranoside (pNP-Galf) and pNP-beta-D-xylopyranoside (pNP-Xylp) (PubMed:27398094). It also displays endo-xylanase activity, cleaving beta-1,4 bonds in heteroxylans (PubMed:27398094). It possesses minor beta-D-xylosidase activity (PubMed:27398094).
  Evidence for the pathway: curator inference (PMID:27398094)
